EXOSC3 (exosome component 3)
Signalling relations curated in SPIKE. Organism: Homo sapiens.

- Interacts with: EXOSC5 (IP) [PMID 12419256, 16189514]; EXOSC4 (IP) [PMID 15231747, 16189514]; EXOSC8 (Y2H) [PMID 15231747, 17145710]; CDK5RAP1 (IP) [PMID 15231747, 16189514]